EC 2.5.1.18: glutathione transferase (BRENDA) (part 6 of 27)
Variants in Homo sapiens: T67A (increased specific activity) [Huang 2008b]; A113V (wild type specific activity with 1-chloro-2,4-dinitrobenzene) [Parker 2008]; I104V (decreased specific activity with 1-chloro-2,4-dinitrobenzene) [Parker 2008]; I104V/A113V (decreased spcific activity with 1-chloro-2,4-dinitrobenzene) [Parker 2008]; C14A/C47A/C101A (mutant shows 92% decrease in the specific activity towards 1-chloro-2,4-dinitrobenzene compared to the His-tagged wild type enzyme) [Wu 2007]; C14A/C47A/C101A/C169A (mutant shows 96% decrease in the specific activity towards 1-chloro-2,4-dinitrobenzene compared to the His-tagged wild type enzyme) [Wu 2007]; C47A/C101A (mutant shows 41% decrease in the specific activity towards 1-chloro-2,4-dinitrobenzene compared to the His-tagged wild type enzyme) [Wu 2007]; Y7F (mutant shows 99% decrease in the specific activity towards 1-chloro-2,4-dinitrobenzene compared to the His-tagged wild type enzyme) [Wu 2007]; D141N (site-directed mutagenesis of isozyme GST T1-1, the mutant enzyme behaves similarly to the wild-type enzyme, in terms of expression level and specific activity. The mutant activity with ethidium bromide is highly reduced compared to the wild-type enzyme) [Josephy 2009]; E173K (site-directed mutagenesis of isozyme GST T1-1, the mutant shows reduced expression levels and enzyme activity with all substrates compared to the wild-type enzyme. The mutant is not active with ethidium bromide) [Josephy 2009]; C14S/T226I/W234R (construction of chimeric mutant F2:1215 comprising sequences from the human isozymes GST-T1-1 and GST-T2, as well as from the GST-T1-1 of Mus musculus, the mutant F2:1215 shows highly increased activity compared to the human enzyme and increased activity compared to the murine enzyme, overview) [Larsson 2010]; W234R (construction of chimeric mutant F5:1474 comprising sequences from the human isozymes GST-T1-1 and GST-T2, as well as from the GST-T1-1 of Mus musculus, the mutant F5:1474 shows increased activity compared to the human enzyme and to the murine enzyme, overview) [Larsson 2010]; construction of mutant GSTA1-1GIMFhelix [Balogh 2010]; Y9F (site-directed mutagenesis of isozyme GSTA4-4) [Balogh 2010]; construction of mutant GIMFhelix by exchange of active site residues leading to about 300fold enhanced enzyme activity, substrate-activity profile compared to wild-type isozymes, overview. GIMFhelix contains all of the H-site residues identified in isozyme GST A4-4. GIMFhelix showed two orders of magnitude higher catalytic efficiency with long-chain alkenals than isozyme GST A1-1, while the activity with the standard substrate CDNB is one order below that of GST A1-1 [Blikstad 2008]
Variants in Homo sapiens: W234R (site-directed mutagenesis) [Shokeer 2010]; R15L (site-directed mutagenesis, the mutation substantially diminishes the 1-chloro-2,4-dinitrobenzene-GSH conjugating activity of the enzyme, it has little effect on protein structure and stability) [Gildenhuys 2010]; I71V (site-directed mutagensis, structure analysis) [Achilonu 2010]; II71A (site-directed mutagensis, structure analysis) [Achilonu 2010]; D201A (site-directed mutagenesis, G-site mutation, the mutant shows reduced activity compared to the wild-type enzyme) [Wang 2011]; D69A (site-directed mutagenesis, G-site mutation, the mutant shows reduced activity compared to the wild-type enzyme) [Wang 2011]; D69T (site-directed mutagenesis, G-site mutation, the mutant shows reduced activity compared to the wild-type enzyme) [Wang 2011]; F83A (site-directed mutagenesis, H-site mutation, the mutant shows increased activity compared to the wild-type enzyme) [Wang 2011]; F83W (site-directed mutagenesis, H-site mutation, the mutant shows increased activity compared to the wild-type enzyme) [Wang 2011]; F87A (site-directed mutagenesis, H-site mutation, the mutant shows increased activity compared to the wild-type enzyme) [Wang 2011]; F87W (site-directed mutagenesis, H-site mutation, the mutant shows increased activity compared to the wild-type enzyme) [Wang 2011]; I44A (site-directed mutagenesis, H-site mutation, the mutant shows reduced activity compared to the wild-type enzyme) [Wang 2011]; K62A (site-directed mutagenesis, G-site mutation, the mutant shows reduced activity compared to the wild-type enzyme) [Wang 2011]; K62E (site-directed mutagenesis, G-site mutation, the mutant shows reduced activity compared to the wild-type enzyme) [Wang 2011]; L15A (site-directed mutagenesis, H-site mutation, the mutant shows reduced activity compared to the wild-type enzyme) [Wang 2011]; L183A (site-directed mutagenesis, G-site mutation, the mutant shows reduced activity compared to the wild-type enzyme) [Wang 2011]; L58A (site-directed mutagenesis, H-site mutation, the mutant shows reduced activity compared to the wild-type enzyme) [Wang 2011]; L88A (site-directed mutagenesis, H-site mutation, the mutant shows reduced activity compared to the wild-type enzyme) [Wang 2011]; L92A (site-directed mutagenesis, H-site mutation, inactive mutant) [Wang 2011]; M66A (site-directed mutagenesis, H-site mutation, inactive mutant) [Wang 2011]; M91A (site-directed mutagenesis, H-site mutation, the mutant shows increased activity compared to the wild-type enzyme) [Wang 2011]
Variants in Homo sapiens: M91K (site-directed mutagenesis, H-site mutation, the mutant shows increased activity compared to the wild-type enzyme) [Wang 2011]; N53A (site-directed mutagenesis, G-site mutation, the mutant shows reduced activity compared to the wild-type enzyme) [Wang 2011]; P17A (site-directed mutagenesis, H-site mutation, the mutant shows increased activity compared to the wild-type enzyme) [Wang 2011]; P55A (site-directed mutagenesis, H-site mutation, the mutant shows increased activity compared to the wild-type enzyme) [Wang 2011]; P56A (site-directed mutagenesis, G-site mutation, the mutant shows reduced activity compared to the wild-type enzyme) [Wang 2011]; P56A (site-directed mutagenesis, H-site mutation, the mutant shows increased activity compared to the wild-type enzyme) [Wang 2011]; R202A (site-directed mutagenesis, G-site mutation, the mutant shows reduced activity compared to the wild-type enzyme) [Wang 2011]; S16A (site-directed mutagenesis, G-site mutation, the mutant shows reduced activity compared to the wild-type enzyme) [Wang 2011]; S19A (site-directed mutagenesis, G-site mutation, the mutant shows reduced activity compared to the wild-type enzyme) [Wang 2011]; S200A (site-directed mutagenesis, G-site mutation, the mutant shows reduced activity compared to the wild-type enzyme) [Wang 2011]; W126A (site-directed mutagenesis, H-site mutation, the mutant shows increased activity compared to the wild-type enzyme) [Wang 2011]; Y18A (site-directed mutagenesis, G-site mutation, inactive mutant) [Wang 2011]; Y18F (site-directed mutagenesis, G-site mutation, the mutant shows reduced activity compared to the wild-type enzyme) [Wang 2011]; Y18H (site-directed mutagenesis, G-site mutation, inactive mutant) [Wang 2011]; Y18L (site-directed mutagenesis, G-site mutation, inactive mutant) [Wang 2011]; A140D (naturally occuring mutation, most common missense polymorphism found in each of the populations studied so far, the substitution involves a charge change it does not seem to have a significant effect on enzymatic activity with a range of substrates) [Board 2013]; A236V (naturally occuring mutation, the substitution occurs in individuals from Chile and Mexico) [Board 2013]; A85S (a naturally occuring polymorphism in Caucasian population) [Board 2013]; C130Y (naturally occuring mutation, the substitution is rare and may generate unstable protein) [Board 2013]; C32Y (naturally occuring mutation at the primary active site residue, the rare C32Y substitution is identified in Europeans and appears to degrade rapidly. This variant does not catalyze the typical thioltransferase and reductase reactions that are a feature of the Omega class GSTs) [Board 2013]
Variants in Homo sapiens: D43N (naturally occuring mutation, the mutant is expressed at low levels causing GSTT1 deficiency) [Board 2013]; delE155 (naturally occuring mutation, the polymorphic deletion of E155, from the deletion of AGG from the 5' splice donor site of exon 4, occurs at a low frequency in most populations and is strongly linked to K208 in Europeans and to E208 in Chinese individuals. Although active enzyme can be expressed in Escherichia coli, the delE155 enzyme appears to be unstable in vivo. T47D cells that are hemizygous for the GSTO1delE155 allele are completely deficient in GSTO1-1 activity. Variable protein expression in platelets found evidence that the delE155 enzyme is present in platelets obtained from subjects that are heterozygous for the GSTO1delE155, K208 allele) [Board 2013]; E208K (naturally occuring mutation, the single E208K substitution alone, created independently of the E155 deletion, does not have a significant impact on activity. Variable protein expression in platelets found evidence that the delE155 enzyme is present in platelets obtained from subjects that are heterozygous for the GSTO1delE155, K208 allele) [Board 2013]; E210A (naturally occuring polymorphism) [Board 2013]; G147W (the natural polymorphism occurs in a rare variant in Chinese individual) [Board 2013]; G147W/V224I (site-directed mutagenesis, the double mutation results in a gain of function with a three fold increase in the specific activity with 1-chloro-2,4-dinitrobenzene as a substrate. This increase in activity appears to result from a decrease in the Km GSH and a large increase in the catalytic efficiency of the enzyme) [Board 2013]; K196N (naturally occuring polymorphism) [Board 2013]; L158I (naturally occuring mutation, the substitution is rare and may generate unstable protein) [Board 2013]; a single naturally occuring SNP causing an I71L substitution causes diminished activity with several substrates including CDNB and 7-chloro-4-nitrobenz-2-oxa-1,3-diazole as a result of an elevation in its Km for GSH, but the specific activity towards DELTA5-androsten-3,17-dione and the Km GSH of the L71 variant are not changed [Board 2013]; at least 66 naturally occuring polymorphisms in the GSTO2 gene with most variations occurring in non-coding regions. Four non-synonymous SNPs are characterized [Board 2013]; four SNPs encoding the substitutions P110S, S112T, K196N and E210A are identified in the coding sequence of GSTA2, these SNPs occur in five haplotypes, but the K196N substitution can represent a real allele or may be a cDNA sequencing error [Board 2013]
Variants in Homo sapiens: naturally occuring polymorphisms at K173, N173, and S85. A duplication of the GSTM1 gene occurs in the Saudi Arabian population [Board 2013]; naturally occuring polymorphisms at positions 104, 43, 65, 141, 169, and 173. GSTT1-1 deficiency as the result of a gene deletion is common and is not deleterious. A deletion of nucleotide G412 causes a frame shift also resulting in GSTT1 deficiency [Board 2013]; naturally occuring polymorphisms at positions 105 and 114 [Board 2013]; naturally occuring polymorphisms at positions 139 and 139. Relatively common deletion of the GSTT2b pseudogene [Board 2013]; naturally occuring polymorphisms at positions 140, 208, 32, 236, and 155 [Board 2013]; naturally occuring polymorphisms at positions 147, and 224 [Board 2013]; naturally occuring polymorphisms at positions 8, 32, 42, and 82, 10 SNPs in a region extending 1.5 kb upstream of the GSTZ1 transcription start site in African and European individuals [Board 2013]; no naturally occuring polymorphisms in GSTA4 [Board 2013]; no naturally occuring polymorphisms in GSTM2 [Board 2013]; no naturally occuring polymorphisms in GSTM4 [Board 2013]; no naturally occuring polymorphisms in GSTM5, so far no validated SNPs identified in the coding region, although several SNPs that contribute to six haplotypes in the 5'proximal promoter, none of it altering basal expression [Board 2013]; N142D (naturally occuring mutation, the N142D substitution is the most frequent in all populations studied so far and does not appear to influence catalytic activity or stability) [Board 2013]; P110S (naturally occuring polymorphism) [Board 2013]; S112T (naturally occuring polymorphism, recombinant enzyme containing the S110 allele has elevated activity towards 4-nitrophenylacetate and azathioprene and lower activity with 1-chloro-2,4-dinitrobenzene and organic hydroperoxides compared to the wild-type. The T112 substitution causes a reduction in levels of GSTA2-2 to around 25% of those associated with the other haplotypes) [Board 2013]; T104P (the GSTT12B allele results from the relatively rare T104P substitution in Scandinavian individuals, and appears to destabilize the protein and result in GSTT1-1 deficiency) [Board 2013]; T65M (naturally occuring mutation, the mutant is expressed at low levels causing GSTT1 deficiency) [Board 2013]; V169 (naturally occuring mutation, the mutant is expressed at low levels causing GSTT1 deficiency) [Board 2013]; V224I (a naturally occuring polymorphism common in African, Asian and European individuals) [Board 2013]
Variants in Homo sapiens: V41I (naturally occuring mutation, catalytic activity of the V41I substitution is not evaluated but the expressed protein appears to be stable.) [Board 2013]; C87A/C115A/C174A/M212C (site-directed mutagensis of isozyme GST M2-2, mutation of the catalytic site residue M212 and of all cysteines, the mutant shows altered substrate specificity compared to the wild-type isozyme. C87A/C115A/C174A/M212C, which serves as the parental enzyme for the alkylated variants, is more active than mutant C87A/C115A/C174A with 1-chloro-2,4-dinitrobenzene, cyanoDMNG, and aminochrome but shows only half of the NPG activity. Effects of alkylation of the C87A/C115A/C174A/M212C mutant on the substrate selectivity profile, overview) [Norrgard 2011]; M212C (site-directed mutagensis of isozyme GST M2-2, mutation of the catalytic site residue M212. Additionall chemical modifications at mutant Cys212, e.g. by attachment of alkyl chains, alter the substrate specificity and activity of the mutant enzyme with alternative substrates, effects of alkylation of the C87A/C115A/C174A/M212C mutant on the substrate selectivity profile, overview) [Norrgard 2011]; azathioprine activity of wild-type hGST M2-2 can be enhanced 30fold by two point mutations of other residues in the active site [Norrgard 2011]; site-directed mutagenesis and the inclusion of a selenocysteine insertion sequence to engineer the expression in eukaryotic cells of human glutathione transferase zeta1-1 with selenocysteine in the active site. This modification converts hGSTZ1-1 into an active glutathione peroxidase, EC 1.11.1.9, while the wild-type GSTZ1-1 shows no glutathione peroxidase at all, Michaelis-Menten kinetics and ping-pong mechanism of mutant Se-GSTZ1-1 with H2O2 and GSH, overview. Selenocysteine at the active site plays an important role in the determination of catalytic specificity and performance, the ping-pong catalytic mechanism of Se-hGSTZ1-1 is similar to that of the natural glutathione peroxidase [Yin 2013]; I104V (the mutant shows about 6fold increased activity compared to the wild type enzyme) [Zompra 2016]; I104V/A113V (the mutant shows about 3fold increased activity compared to the wild type enzyme) [Zompra 2016]
Subunits in Homo sapiens: dimer [Rogerson 1985, Jakoby 1977, Mannervik 1981, Tars 2006, Torres-Rivera 2008a, Gildenhuys 2010, Board 2013]; dimer (2 * 23000, acidic isoenzyme, SDS-PAGE) [Guthenberg 1986]; dimer (2 * 25000, basic isoenzyme, SDS-PAGE) [Guthenberg 1986]; dimer (dimeric forms: B1B1, B2B2 and B1B2) [Stockman 1987]; dimer (2 * 25600, form XIII, SDS-PAGE) [Vander Jagt 1985]; dimer (2 * 25200, form I-XII, SDS-PAGE) [Vander Jagt 1985]; dimer (2 * 25500) [Warholm 1985]; dimer (2 * 22000, SDS-PAGE) [Vander Jagt 1981]; dimer (homodimer, C-terminal region structure of isozyme GST-A1-1, which can adopt an ordered helix-like structure even in the apo state, but shows a strong tendency to unwind, overview) [Grahn 2006]; homodimer (x-ray crystallography) [Ivarsson 2007]; homodimer (2 * 23000, X-ray crystallography) [Huang 2008b]; the substrate recognition H-site is formed by several segments of amino acid residues located in separate regions of the primary structure. The C-terminal helix of the protein serves as a lid over the active site, and contributes several residues to the H-site, molecular modeling, overview [Shokeer 2010]; structure-activity relationships, overview [Yang 2010]; quantitative structure-activity relationship analyses, calculation, overview [Appiah-Opong 2009]; dimer (crystal structure) [Wang 2011]; monomer or dimer (the class GST occurs in a monomer-dimer equilibrium) [Board 2013]; x * 24300, recombinant His6-tagged wild-type GSTZ1-1, SDS-PAGE [Yin 2013]; wild-type hGSTZ1-1 and mutant seleno-hGSTZ1-1 three-dimensional structure modeling, overview [Yin 2013]
Molecular weight in Homo sapiens: 45000-49000 Da [Habig 1981a]; 45000 Da [Jakoby 1977]; 47000 Da [Mannervik 1981]; 23000 Da (2 * 23000, acidic isoenzyme, SDS-PAGE) [Guthenberg 1986]; 25000 Da (2 * 25000, basic isoenzyme, SDS-PAGE) [Guthenberg 1986]; 25200 Da (2 * 25200, form I-XII, SDS-PAGE) [Vander Jagt 1985]; 25600 Da (2 * 25600, form XIII, SDS-PAGE) [Vander Jagt 1985]; 25500 Da (2 * 25500) [Warholm 1985]; 45000 Da (erythrocytes, minor form) [Awasthi 1984]; 47000 Da (erythrocytes, major form) [Awasthi 1984]; 22000 Da (2 * 22000, SDS-PAGE) [Vander Jagt 1981]; 23000 Da (2 * 23000, X-ray crystallography) [Huang 2008b]; 25500 Da (His-tagged wild type enzyme, SDS-PAGE) [Wu 2007]; 25630 Da (His-tagged wild type enzyme, calculated from amino acid sequence) [Wu 2007]; 24300 Da (x * 24300, recombinant His6-tagged wild-type GSTZ1-1, SDS-PAGE) [Yin 2013]
pH optimum in Homo sapiens: 10 (activity with (+)-2-bromo-3-(4-nitrophenyl)propanoic acid) [Board 2003]; 7 (assay at) [Sanchez-Gomez 2007]; 8 (assay at) [Shokeer 2005, Josephy 2009]; 7.4 (assay at) [Hayeshi 2007, Cannady 2006, Larsson 2010, Blikstad 2008, Wang 2011]; 7.5 (assay at) [Wang 2005]; 6.5 (assay at) [Ricci 2005, Pezzola 2010, Gildenhuys 2010, Achilonu 2010, Koutsoumpli 2012, Chronopoulou 2012a]; 6.5-8 (assay at, dependent on the substrate) [Shokeer 2010]; 6.8 (assay at) [Wang 2009]; 6.5 (aasay at) [Appiah-Opong 2009]; 7.8 (assay at) [Norrgard 2011]; 8 [Yin 2013]
pH range in Homo sapiens: 6.5-11 (pH 6.5: about 65% of maximal activity, pH 11: about 85% of maximal activity, activity with (+)-2-bromo-3-(4-nitrophenyl)propanoic acid) [Board 2003]
Temperature optimum in Homo sapiens: 30 °C (assay at) [Mannervik 1981, Warholm 1985, Hayeshi 2007, Josephy 2009, Blikstad 2008, Shokeer 2010, Norrgard 2011]; 25-30 °C (assay at) [Shokeer 2005]; 25 °C (assay at) [Wang 2005, Ricci 2005, Pezzola 2010, Wang 2009, Yang 2010, Wang 2011, Koutsoumpli 2012]; 37 °C (assay at) [Cannady 2006, Larsson 2010, Chronopoulou 2012a]; 20 °C (assay at) [Gildenhuys 2010]; 24 °C (aasay at) [Appiah-Opong 2009]; 37 °C [Yin 2013]
Temperature range in Homo sapiens: 10-45 °C [Parker 2008]
Thermal stability in Homo sapiens: 50 °C (pH 7, 10 min, wild-type enzyme and mutant enzymes Y108A and Y108F are stable up to, inactivation above) [Park 2005a]; 53 °C (midpoint of inactivation of mutant enzyme Y108W) [Park 2005a]; 77 °C (midpoint of inactivation of wild-type enzyme) [Park 2005a]; 50 °C (65.3% residual activity after 15 min at 50°C) [Parker 2008]; 50 °C (the enzyme remains fairly stable up to 50°C and is inactivated irreversibly above 50°C) [Wu 2007]; 45-50 °C (the I105 variant and the V105 variant show different stability) [Board 2013]
Stability in Homo sapiens: guanidine hydrochloride, 6 M, denaturation [Jakoby 1977]
Crystal structure in Homo sapiens: enzyme in complex with GSH is determined at 2.4 A [Gu 2004]; purified isozyme GST A1-1 in complex with substrate glutathione, hanging drop vapour diffusion method, room temperature, 10 mg/ml protein in 0.1 M Tris-HCl, pH 8.5, with 19% methyl PEG 2000, 0.03 M sodium acetate, pH 4.6, and 1% 2-mercaptoethanol for the apoenzyme, or in 0.1 M TrisHCl, pH 7.8, with 24% PEG 4000, and 1% 2-mercaptoethanol, with glutathione for wild-type and mutant enzyme complexed with the substrate, the mutant apoenzyme is crystallized from 0.1 M TrisHCl, pH 7.8, with 24% PEG 4000, 2 mM DTT and 30% MPD, X-ray diffraction structure determination and analysis at 2.0 A resolution [Grahn 2006]; purified recombinant wild-type and mutant isozyme GST T1-1 complexed with S-hexyl-glutathione and the 1-iodohexane-glutathione conjugate, X-ray diffraction structure determination and analysis at 1.5-2.4 A resolution [Tars 2006]; hanging drop vapour diffusion method [Huang 2008b]; in complex with chlorambucil, hanging drop vapour diffusion method [Parker 2008]; purified recombinant wild-type isozyme GSTA4-4 and recombinant mutant GSTA1-1 GIMFhelix in complex with reaction product 4-hydroxynonenal-3S-glutathione, 0.002 ml of protein solution containing 10 mg/ml protein in 10 mM HEPES, pH 7.0, with a 10fold molar excess of ligand are mixed with 0.002 ml of reservoir solution containing containing 24% PEG 4000, 0.1 M sodium acetate trihydrate, pH 4.6, and 0.2 M ammonium sulfate, or mixing of 0.002 ml protein solution with 500 nl of EtOH and 0.003 ml of reservoir solution containing 16% PEG monomethyl ester 5000, 0.1 M HEPES, pH 7.5, and 10% isopropyl alcohol, X-ray diffraction structure determination and analysis at 1.90-2.10 A resolution, molecular replacement [Balogh 2010]; recombinant mutant R15L isozyme GSTA1-1 complexed with inhibitor S-hexylglutathione, hanging drop vapor diffusion method, 0.002 ml of 14 mg/ml R15L GSTA1-1 in 0.1 M Tris-HCl, pH 7.5, 10 mM DTT, 0.02% sodium azide solution are mixed with 0.002 ml of reservoir buffer containing 5 mM S-hexylglutathione, 0.1 M Tris-HCl, pH 7.5, 10 mM DTT, 5-30% PEG 2000 or 4000, equilibration against 1 ml reservoir solution, 3 days, X-ray diffraction structure determination and analysis at 1.80 A resolution, molecular replacement method [Gildenhuys 2010]; recombinant I71A and I71V hGSTA1-1, hanging drop vapour diffusion method, protein solution, containing 10 mg/ml I71A hGSTA1-1 or 15 mg/ml I71V hGSTA1-1 in 0.1 M Tris-HCl, pH 7.5, 10 mM DTT, 2.5 mM S-hexylglutathione and 0.02% sodium azide is mixed with an equal volume of reservoir solution containing 19%w/v PEG 4000, 0.1 M Tris-HCl, pH 7.5, 10 mM DTT, and 0.02% sodium azide, 20°C, X-ray diffraction structure determmination and analysis at 1.75-2.51 A resolution [Achilonu 2010]
Crystal structure in Homo sapiens: purified recombinant hGSTk in apo-form and in complex with S-hexylglutathione, hanging drop vapour diffusion method, apo-form of hGSTk in 20 mM NaH2PO4, pH 7.4, 20 mM NaCl, 1 mM EDTA and 7.2 mM 2-mercaptoethanol, hGSTk in complex in 20 mM HEPES, pH 7.0, 50 mM NaCl, 1 mM EDTA and 1 mM DTT, supplemented with S-hexylglutathione at a molar ratio of 1:2, is mixed with an equal volume of reservoir solution containing 0.2 M NaSCN and 20% PEG3350, 20°C, X-ray diffraction structure determination and analysis at 1.8-1.9 A resolution [Wang 2011]; sitting drop vapor diffusion method, using 100 mM MES pH 6.5, 25% (w/v) poly(ethylene glycol) 3350, and 3% (v/v) methanol [Dai 2019]; hanging drop vapor diffusion method, using 1.7-2.2 M (NH4)2SO4, 0.2 M sodium potassium tartrate, 0.75 mM ZnSO4, 17 mM citric acid [Xie 2020]

References:
[Habig 1981a] Habig, W.H.; Jakoby, W.B. Glutathione S-transferases (rat and human) (1981), Methods Enzymol., 77, 218-231.
[Rogerson 1985] Rogerson, K.S.; Mitchell, A.L.; Ibbotson, R.; Cotton, W.; Strange, R.C. Studies on the glutathione S-transferase of human platelets and erythrocytes (1985), Biochem. Soc. Trans., 13, 200-201.
[Jakoby 1977] Jakoby, W.B.; Keen, J.H. A triple-threat in detoxification: the glutathione S-transferases (1977), Trends Biochem. Sci., 2, 229-231.
[Mannervik 1981] Mannervik, B.; Guthenberg, C. Glutathione transferase (human placenta) (1981), Methods Enzymol., 77, 231-235.
[Guthenberg 1986] Guthenberg, C.; Warholm, M.; Rane, A.; Mannervik, B. Two distinct forms of glutathione transferase from human foetal liver. Purification and comparison with isoenzymes isolated from adult liver and placenta (1986), Biochem. J., 235, 741-745.
[Stockman 1987] Stockman, P.K.; McLellan, L.I.; Hayes, J.D. Characterization of the basic glutathione S-transferase B1 and B2 subunits from human liver (1987), Biochem. J., 244, 55-61.
[Vander Jagt 1985] Vander Jagt, D.L.; Hunsaker, L.A.; Garcia, K.B.; Royer, R.E. Isolation and characterization of the multiple glutathione S-transferases from human liver. Evidence for unique heme-binding sites (1985), J. Biol. Chem., 260, 11603-11610.
[Warholm 1985] Warholm, M.; Guthenberg, C.; van Bahr, C.; Mannervik, B. Glutathione transferases from human liver (1985), Methods Enzymol., 113, 499-504.
[Awasthi 1984] Awasthi, Y.C.; Singh, S.V. Purification and characterization of a new form of glutathione S-transferase from human erythrocytes (1984), Biochem. Biophys. Res. Commun., 125, 1053-1060.
[Vander Jagt 1981] Vander Jagt, D.L.; Wilson, S.P.; Heidrich, J.E. Purification and bilirubin binding properties of glutathione S-transferase from human placenta (1981), FEBS Lett., 136, 319-321.
[Board 2003] Board, P.G.; Taylor, M.C.; Coggan, M.; Parker, M.W.; Lantum, H.B.; Anders, M.W. Clarification of the role of key active site residues of glutathione transferase zeta/maleylacetoacetate isomerase by a new spectrophotometric technique (2003), Biochem. J., 374, 731-737.
[Gu 2004] Gu, Y.; Guo, J.; Pal, A.; Pan, S.S.; Zimniak, P.; Singh, S.V.; Ji, X. Crystal structure of human glutathione S-transferase A3-3 and mechanistic implications for its high steroid isomerase activity (2004), Biochemistry, 43, 15673-15679.
[Park 2005a] Park, H.J.; Koh, J.U.; Ahn, S.Y.; Kong, K.H. Functional studies of tyrosine 108 residue in the active site of human glutathione S-transferase P1-1 (2005), Bull. Korean Chem. Soc., 26, 433-439.
[Grahn 2006] Grahn, E.; Novotny, M.; Jakobsson, E.; Gustafsson, A.; Grehn, L.; Olin, B.; Madsen, D.; Wahlberg, M.; Mannervik, B.; Kleywegt, G.J. New crystal structures of human glutathione transferase A1-1 shed light on glutathione binding and the conformation of the C-terminal helix (2006), Acta crystallogr. Sect. D, 62, 197-207.
[Sanchez-Gomez 2007] Sanchez-Gomez, F.J.; Gayarre, J.; Avellano, M.I.; Perez-Sala, D. Direct evidence for the covalent modification of glutathione-S-transferase P1-1 by electrophilic prostaglandins: implications for enzyme inactivation and cell survival (2007), Arch. Biochem. Biophys., 457, 150-159.
[Shokeer 2005] Shokeer, A.; Larsson, A.K.; Mannervik, B. Residue 234 in glutathione transferase T1-1 plays a pivotal role in the catalytic activity and the selectivity against alternative substrates (2005), Biochem. J., 388, 387-392.
[Hayeshi 2007] Hayeshi, R.; Mutingwende, I.; Mavengere, W.; Masiyanise, V.; Mukanganyama, S. The inhibition of human glutathione S-transferases activity by plant polyphenolic compounds ellagic acid and curcumin (2007), Food Chem. Toxicol., 45, 286-295.
[Wang 2005] Wang, L.; Xu, J.; Ji, C.; Gu, S.; Lv, Y.; Li, S.; Xu, Y.; Xie, Y.; Mao, Y. Cloning, expression and characterization of human glutathione S-transferase Omega 2 (2005), Int. J. Mol. Med., 16, 19-27.
[Ricci 2005] Ricci, G.; De Maria, F.; Antonini, G.; Turella, P.; Bullo, A.; Stella, L.; Filomeni, G.; Federici, G.; Caccuri, A.M. 7-Nitro-2,1,3-benzoxadiazole derivatives, a new class of suicide inhibitors for glutathione S-transferases. Mechanism of action of potential anticancer drugs (2005), J. Biol. Chem., 280, 26397-26405.
[Tars 2006] Tars, K.; Larsson, A.K.; Shokeer, A.; Olin, B.; Mannervik, B.; Kleywegt, G.J. Structural basis of the suppressed catalytic activity of wild-type human glutathione transferase T1-1 compared to its W234R mutant (2006), J. Mol. Biol., 355, 96-105.
[Cannady 2006] Cannady, E.A.; Chien, C.; Jones, T.M.; Borel, A.G. In vitro metabolism of the epoxide substructure of cryptophycins by cytosolic glutathione S-transferase: species differences and stereoselectivity (2006), Xenobiotica, 36, 659-670.
[Torres-Rivera 2008a] Torres-Rivera, A.; Landa, A. Glutathione transferases from parasites: a biochemical view (2008), Acta Trop., 105, 99-112.
[Ivarsson 2007] Ivarsson, Y.; Norrgard, M.A.; Hellman, U.; Mannervik, B. Engineering the enantioselectivity of glutathione transferase by combined active-site mutations and chemical modifications (2007), Biochim. Biophys. Acta, 1770, 1374-1381.
[Huang 2008b] Huang, Y.C.; Misquitta, S.; Blond, S.Y.; Adams, E.; Colman, R.F. Catalytically active monomer of glutathione S-transferase pi and key residues involved in the electrostatic interaction between subunits (2008), J. Biol. Chem., 283, 32880-32888.
[Parker 2008] Parker, L.J.; Ciccone, S.; Italiano, L.C.; Primavera, A.; Oakley, A.J.; Morton, C.J.; Hancock, N.C.; Bello, M.L.; Parker, M.W. The anti-cancer drug chlorambucil as a substrate for the human polymorphic enzyme glutathione transferase P1-1: kinetic properties and crystallographic characterisation of allelic variants (2008), J. Mol. Biol., 380, 131-144.
[Wu 2007] Wu, Y.; Shen, J.; Yin, Z. Expression, purification and functional analysis of hexahistidine-tagged human glutathione S-transferase P1-1 and its cysteinyl mutants (2007), Protein J., 26, 359-370.
[Josephy 2009] Josephy, P.D.; Kent, M.; Mannervik, B. Single-nucleotide polymorphic variants of human glutathione transferase T1-1 differ in stability and functional properties (2009), Arch. Biochem. Biophys., 490, 24-29.
[Larsson 2010] Larsson, A.K.; Shokeer, A.; Mannervik, B. Molecular evolution of theta-class glutathione transferase for enhanced activity with the anticancer drug 1,3-bis-(2-chloroethyl)-1-nitrosourea and other alkylating agents (2010), Arch. Biochem. Biophys., 497, 28-34.
[Balogh 2010] Balogh, L.M.; Le Trong, I.; Kripps, K.A.; Shireman, L.M.; Stenkamp, R.E.; Zhang, W.; Mannervik, B.; Atkins, W.M. Substrate specificity combined with stereopromiscuity in glutathione transferase A4-4-dependent metabolism of 4-hydroxynonenal (2010), Biochemistry, 49, 1541-1548.
[Pezzola 2010] Pezzola, S.; Antonini, G.; Geroni, C.; Beria, I.; Colombo, M.; Broggini, M.; Mongelli, N.; Leboffe, L.; MacArthur, R.; Mozzi, A.F.; Federici, G.; Caccuri, A.M. Role of glutathione transferases in the mechanism of brostallicin activation (2010), Biochemistry, 49, 226-235.
[Blikstad 2008] Blikstad, C.; Shokeer, A.; Kurtovic, S.; Mannervik, B. Emergence of a novel highly specific and catalytically efficient enzyme from a naturally promiscuous glutathione transferase (2008), Biochim. Biophys. Acta, 1780, 1458-1463.
[Shokeer 2010] Shokeer, A.; Mannervik, B. Residue 234 is a master switch of the alternative-substrate activity profile of human and rodent theta class glutathione transferase T1-1 (2010), Biochim. Biophys. Acta, 1800, 466-473.
[Gildenhuys 2010] Gildenhuys, S.; Dobreva, M.; Kinsley, N.; Sayed, Y.; Burke, J.; Pelly, S.; Gordon, G.P.; Sayed, M.; Sewell, T.; Dirr, H.W. Arginine 15 stabilizes an S(N)Ar reaction transition state and the binding of anionic ligands at the active site of human glutathione transferase A1-1 (2010), Biophys. Chem., 146, 118-125.
[Wang 2009] Wang, J.; Wang, S.; Song, D.; Zhao, D.; Sha, Y.; Jiang, Y.; Jing, Y.; Cheng, M. Chalcone derivatives inhibit glutathione S-transferase P1-1 activity: insights into the interaction mode of alpha, beta-unsaturated carbonyl compounds (2009), Chem. Biol. Drug Des., 73, 511-514.
[Yang 2010] Yang, X.; Liu, G.; Li, H.; Zhang, Y.; Song, D.; Li, C.; Wang, R.; Liu, B.; Liang, W.; Jing, Y.; Zhao, G. Novel oxadiazole analogues derived from ethacrynic acid: design, synthesis, and structure-activity relationships in inhibiting the activity of glutathione S-transferase P1-1 and cancer cell proliferation (2010), J. Med. Chem., 53, 1015-1022.
[Appiah-Opong 2009] Appiah-Opong, R.; Commandeur, J.N.; Istyastono, E.; Bogaards, J.J.; Vermeulen, N.P. Inhibition of human glutathione S-transferases by curcumin and analogues (2009), Xenobiotica, 39, 302-311.
[Achilonu 2010] Achilonu, I.; Gildenhuys, S.; Fisher, L.; Burke, J.; Fanucchi, S.; Sewell, B.T.; Fernandes, M.; Dirr, H.W. The role of a topologically conserved isoleucine in glutathione transferase structure, stability and function (2010), Acta Crystallogr. Sect. F, 66, 776-780.
[Wang 2011] Wang, B.; Peng, Y.; Zhang, T.; Ding, J. Crystal structures and kinetic studies of human Kappa class glutathione transferase provide insights into the catalytic mechanism (2011), Biochem. J., 439, 215-225.
[Board 2013] Board, P.; Menon, D. Glutathione transferases, regulators of cellular metabolism and physiology (2013), Biochim. Biophys. Acta, 1830, 3267-3288.
[Norrgard 2011] Norrgard, M.A.; Hellman, U.; Mannervik, B. Cys-X scanning for expansion of active-site residues and modulation of catalytic functions in a glutathione transferase (2011), J. Biol. Chem., 286, 16871-16878.
[Koutsoumpli 2012] Koutsoumpli, G.E.; Dimaki, V.D.; Thireou, T.N.; Eliopoulos, E.E.; Labrou, N.E.; Varvounis, G.I.; Clonis, Y.D. Synthesis and study of 2-(pyrrolesulfonylmethyl)-N-arylimines: a new class of inhibitors for human glutathione transferase A1-1 (2012), J. Med. Chem., 55, 6802-6813.
[Chronopoulou 2012a] Chronopoulou, E.; Papageorgiou, A.; Markoglou, A.; Labrou, N. Inhibition of human glutathione transferases by pesticides: development of a simple analytical assay for the quantification of pesticides in water (2012), J. Mol. Catal. B, 81, 43-51.
[Yin 2013] Yin, L.; Song, J.; Board, P.G.; Yu, Y.; Han, X.; Wei, J. Characterization of selenium-containing glutathione transferase zeta1-1 with high GPX activity prepared in eukaryotic cells (2013), J. Mol. Recognit., 26, 38-45.
[Zompra 2016] Zompra, A.; Georgakis, N.; Pappa, E.; Thireou, T.; Eliopoulos, E.; Labrou, N.; Cordopatis, P.; Clonis, Y. Glutathione analogues as substrates or inhibitors that discriminate between allozymes of the MDR-involved human glutathione transferase P1-1 (2016), Biopolymers, 106, 330-344 .
[Dai 2019] Dai, W.; Samanta, S.; Xue, D.; Petrunak, E.M.; Stuckey, J.A.; Han, Y.; Sun, D.; Wu, Y.; Neamati, N. Structure-based design of N-(5-phenylthiazol-2-yl)acrylamides as novel and potent glutathione S-transferase omega 1 inhibitors (2019), J. Med. Chem., 62, 3068-3087 .
[Xie 2020] Xie, Y.; Tummala, P.; Oakley, A.J.; Deora, G.S.; Nakano, Y.; Rooke, M.; Cuellar, M.E.; Strasser, J.M.; Dahlin, J.L.; Walters, M.A.; Casarotto, M.G.; Board, P.G.; Baell, J.B. Development of benzenesulfonamide derivatives as potent glutathione transferase omega-1 inhibitors (2020), J. Med. Chem., 63, 2894-2914 .